1,8-cineol degradation: steps and enzymes across species

Class: Terpene metabolism. Curated in 1 organisms.

Members:
- 1,8-cineole 2-endo-monooxygenase (EC 1.14.14.133), 1 protein: 1,8-cineole + reduced [flavodoxin] + O2 = 2-endo-hydroxy-1,8-cineole + oxidized [flavodoxin] + H2O + H(+)
